5,6,7,8-tetrahydromethanopterin biosynthesis in Methanococcus maripaludis (strain DSM 14266 / JCM 13030 / NBRC 101832 / S2 / LL)

Class: Cofactor biosynthesis

Member: GTP cyclohydrolase MptA, gene mptA (MMP0034), UniProt Q6M183, EC 3.5.4.39
  GTP + H2O = 7,8-dihydroneopterin 2',3'-cyclic phosphate + formate + diphosphate + H(+) [RHEA:25860]
  Cofactors: Fe(2+)
  Evidence for the pathway: by sequence model
